XAV939
Type: chemical
Organism: Homo sapiens
Identifier: CHEBI:62878

Targets:
1. XAV939 (chemical) up-regulates AXIN1 (indirect). PMID 19759537
2. XAV939 (chemical) up-regulates AXIN2 (indirect). PMID 19759537
3. XAV939 (chemical) down-regulates CTNNB1 (indirect). PMID 19759537
4. XAV939 (chemical) down-regulates the activity of TNKS by chemical inhibition. PMID 19759537
5. XAV939 (chemical) down-regulates TNKS by chemical inhibition. PMID 19759537, Other
6. XAV939 (chemical) down-regulates the activity of TNKS2 by chemical inhibition. PMID 20565110
7. XAV939 (chemical) down-regulates TNKS2 by chemical inhibition. Other, PMID 19759537